Text mining of the figure suggests these Homo sapiens genes: MAG, LPA, LINGO1, C3, RHOA, ROCK1, ROCK2, PTEN

Caption: Schematic representation of RhoA/Rho kinase pathway in the pathogenesis of SCI.The RhoA/Rho kinase pathway is activated by multiple signals and triggers a series of downstream events including inflammation, neuropathic pain, demyelination, cell death, and axon degeneration, all of which contribute to functional deficits. SCI: Spinal cord injury; MAG: myelin-associated glycoprotein; OMgp: oligodendrocytemyelin glycoprotein; LPA: lysophosphatidic acid; CSPG: chondroitin sulfate proteoglycans; LAR: leukocyte common antigen-related phosphatase; ROCK: Rho Kinase; GTP: guanosine triphosphate; GDP: guanosine diphosphate; GEF: guanine nucleotide exchange factor; GAP: GTPase-activating protein; PTPσ: protein tyrosine phosphatase σ; NgR: Nogo receptor; NgR1/3: Nogo receptor 1 and 3; PTEN: phosphatase and tensin homologue; cPLA2: cytosolic phospholipase A2; LIMK: LIM kinase; MLC: myosin light chain; CRMP2: collapsing response mediator protein-2.
Paper: RhoA/Rho kinase in spinal cord injury. Xiangbing Wu, et al. Neural Regen Res. 2016 Jan;11(1):23-27. PMC4774216, F1
Pathway figure: RhoA/Rho kinase in spinal cord injury.
